# WT1
Type: protein
Organism: Homo sapiens
Identifier: P19544
Protein name: Wilms tumor protein

Curated causal relations that act on it:
1. AMER1 (APC membrane recruitment protein 1) up-regulates WT1 by binding.
  Evidence (PMID 19416806; Homo sapiens): Wtx binds wt1, a zinc-finger transcription factor that is inactivated in wilms tumor. / the ability of wtx to enhance wt1-mediated transactivation suggests a physiologically significant interaction between these 2 tumor suppressors.
2. TET2 (Methylcytosine dioxygenase TET2) up-regulates the activity of WT1 by binding.
  Evidence (PMID 25601757; Homo sapiens, KG-1 cell, HL-60 cell): In this study, we demonstrate that WT1 binds directly to TET2 and recruits TET2 to specific genomic sites to regulate the expression of WT1 target genes.
3. USP9X (Ubiquitin carboxyl-terminal hydrolase 9X) stabilizes WT1 by deubiquitination.
  Evidence (PMID 32152317): Here, we find that CDC14B antagonizes CDK1-mediated activating mitotic phosphorylation of the deubiquitinase USP9X at serine residue 2563, which we show to be essential for USP9X to mediate mitotic survival. Starting from an unbiased proteome-wide screening approach, we specify Wilms' tumor protein 1 (WT1) as the relevant substrate that becomes deubiquitylated and stabilized by serine 2563-phosphorylated USP9X in mitosis.
4. PAX2 (Paired box protein Pax-2) increases the expression of WT1 by transcriptional regulation.
  Evidence (PMID 16631587; Mus musculus): Cotransfection of Pax2 with the Wt1 reporter construct led to moderate activation of the Wt1 promoter.
5. PAWR (PRKC apoptosis WT1 regulator protein) down-regulates the activity of WT1 by binding.
  Evidence (PMID 8943350; Homo sapiens, HEK-293 cell; 2): We identified par-4 (for prostate apoptosis response) as a WT1-interacting protein that itself functions as a transcriptional repressor. Functionally, par-4 inhibited transcription activated by WT1
6. GSK3B (Glycogen synthase kinase-3 beta) destabilizes WT1 by phosphorylation at Ser208 (GCHTPTDsCTGSQAL).
  Evidence (PMID 33184107; Homo sapiens): Glycogen synthase kinase 3β promoted phosphorylation of cugWT1 at S64, resulting in ubiquitination and degradation of the cugWT1 associated with the F-box-/- WD repeat-containing protein 8.
7. PRKACA (cAMP-dependent protein kinase catalytic subunit alpha) down-regulates WT1 by phosphorylation at Ser365 (KDCERRFsRSDQLKR), Ser393 (KTCQRKFsRSDHLKT).
  Evidence (PMID 9366517; Homo sapiens): Pka phosphorylated wt1 at ser-365 and ser-393 in vitro, as well as at additional sites, and this phosphorylation abolished the dna-binding activity of wt1 in vitro. Using wt1 mutants in which ser-365 and ser-393 were mutated to ala individually and in combination, we showed that phosphorylation of these sites was critical for inhibition of dna binding in vivo.
8. CCNA1 (Cyclin-A1) represses the expression of WT1 by transcriptional regulation (indirect).
  Evidence (PMID 19082485; Homo sapiens): This study identified WT1 as a repressed target of cyclin A1 and suggests that the suppression of WT1 in cyclin A1-overexpressing leukemias might play a role in the growth and suppression of apoptosis in these leukemic cells.
9. PAX2/TLE4 (complex: PAX2, TLE4) represses the expression of WT1 by transcriptional regulation.
  Evidence (PMID 16631587; Mus musculus, podocyte): Recruitment of the groucho-related protein TLE4 may be involved in converting Pax2 into a transcriptional repressor of Wt1.